# ydcI

Organism: Escherichia coli K-12 MG1655
Source: RegulonDB 14.5
Location: 1494148-1495071, reverse strand
Promoter sequences: the transcription start is the capital letter

Genes in order:
1. ydcI (b1422): DNA-binding transcriptional dual regulator YdcI

Transcription units:
- ydcI, from promoter ydcIp, start -63 from ydcI, sequence catcaatattatccattttgctgtaacataattgctttaattgttaataatattttgcaaTcaagttatcataatcaaaca. Weak evidence.
